Relations of Homo sapiens CCDC88A in Comparative Toxicogenomics Database, through Pathway Commons
Gene-to-gene relations here were derived automatically, often by joining two papers through a shared chemical. They need not mean that one gene acts on the other.

CCDC88A has its expression controlled by NOG [PMID 27188386]; PPARA [PMID 19710929].
CCDC88A has its state changed by OGA.
CCDC88A is affected by Aflatoxin B2 alpha [PMID 30157460]; Delta(9)-tetrahydrocannabinol [PMID 29691375]; Resveratrol [PMID 23557933]; acrolein [PMID 32699268]; aflatoxin B1 [PMID 27153756]; all-trans-retinoic acid [PMID 21934132]; alpha-pinene [PMID 32699268]; benzo[a]pyrene [PMID 19770486, 20064835, 30157460]; benzo[a]pyrene diol epoxide I [PMID 19150397]; bisphenol A [PMID 27685785, 30816183, 31601247]; cadmium atom [PMID 21120746, 35301059]; caffeine [PMID 35688186]; cisplatin [PMID 27392435]; copper(II) sulfate [PMID 19549813]; dorsomorphin [PMID 27188386]; doxorubicin [PMID 29803840]; enzyme inhibitor [PMID 23301498]; formaldehyde [PMID 20655997, 27664576]; fulvestrant [PMID 31601247]; hydrogen peroxide [PMID 18951874]; ivermectin [PMID 32959892]; leflunomide [PMID 28988120]; ozone [PMID 32699268]; paracetamol [PMID 17562736, 25458485]; perfluorooctane-1-sulfonic acid [PMID 27153767].
CCDC88A is affected by phenylmercury acetate [PMID 27188386]; pirinixic acid [PMID 19710929]; quercetin [PMID 21632981, 35688186]; sunitinib [PMID 31533062]; temozolomide [PMID 31758290]; testosterone [PMID 33359661]; toluene [PMID 28245982]; torcetrapib [PMID 23228038]; trichostatin A [PMID 26272509, 27188386]; valproic acid [PMID 23179753, 29154799, 29427782]; volatile organic compound [PMID 32699268].